Pathway: glycogen biosynthesis
Organism: Vibrio cholerae serotype O1 (strain M66-2)

Class: Glycan biosynthesis

Member: Glycogen synthase, gene glgA (VCM66_1666), UniProt C3LN49, EC 2.4.1.21
  [(1->4)-alpha-D-glucosyl](n) + ADP-alpha-D-glucose = [(1->4)-alpha-D-glucosyl](n+1) + ADP + H(+) [RHEA:18189]
  Evidence for the pathway: by sequence model
